Abcg2, Abcb1a, Abcb1b mouse PMID:16651435
GO-CAM causal activity model. Organism: Mus musculus.

Activities in causal order:
1. activity of Abcb1a [genetic interaction: PMID 16651435]
   is causally upstream of or within xenobiotic transport [genetic interaction: PMID 16651435]
2. activity of Abcb1b [genetic interaction: PMID 16651435]
   is causally upstream of or within xenobiotic transport [genetic interaction: PMID 16651435]
3. activity of Abcg2 [mutant phenotype: PMID 16651435]
   is causally upstream of or within step 4 (xenobiotic transport) [mutant phenotype: PMID 16651435]
4. xenobiotic transport
   topotecan

Gene products: Abcb1a, Abcb1b, Abcg2